A drug

[Properties]
Formula: C12H14N2O2
Exact mass: 218.1055
Mol weight: 218.25

[Efficacy]
Antiepileptic

[Class]
Neuropsychiatric agent
DG03199  Antiepileptic agent
DG01904  Barbiturate antiepileptic

The drug described above: Primidone (JP19/USP/INN)
KEGG drug D00474
Also called: Mysoline (TN)

[Classification]
Anatomical Therapeutic Chemical (ATC) classification > N NERVOUS SYSTEM > N03 ANTIEPILEPTICS > N03A ANTIEPILEPTICS > N03AA Barbiturates and derivatives > N03AA03 Primidone
USP drug classification > Anticonvulsants > Gamma-aminobutyric Acid (GABA) Augmenting Agents > Barbituates > Primidone
Therapeutic category of drugs in Japan > 1  Agents affecting nervous system and sensory organs > 11  Agents affecting central nervous system > 113  Antiepileptics > 1135  Primidones
Drug groups > Neuropsychiatric agent > DG03199  Antiepileptic agent > DG01904  Barbiturate antiepileptic
Drug classes > Neuropsychiatric agent > DG03199  Antiepileptic agent
Drugs listed in the Japanese Pharmacopoeia > Chemicals
Prodrugs [br08324.html]

[Comment]
Barubiturate derivative
Active form of prodrug: Phenobarbital, Phenylethylmalonamide
Same as: C07371
Therapeutic category: 1135
ATC code: N03AA03
Product: D00474<JP/US>

[Cross-references]
CAS: 125-33-7
PubChem: 7847540
ChEBI: 8412
LigandBox: D00474
J-GLOBAL: J3.260C
